Reaction: L-Phenylalanine + 2-Oxoglutarate <-> L-Glutamate + Phenylpyruvate (SABIO-RK)

Bacillus brevis: aspartate transaminase (EC 2.6.1.1). Source: Purification and properties of the aromatic amino acid aminotransferase from gramicidin S-producing Bacillus brevis (PMID 2440856).
  - L-Phenylalanine + 2-Oxoglutarate => Phenylpyruvate + L-Glutamate; pH 8; Km(L-Phenylalanine) 0.0013 M, concentration(2-Oxoglutarate) 0.05 M
Bacillus brevis: branched-chain-amino-acid transaminase (EC 2.6.1.42). Source: Purification and properties of the aromatic amino acid aminotransferase from gramicidin S-producing Bacillus brevis (PMID 2440856).
  - L-Phenylalanine + 2-Oxoglutarate => L-Glutamate + Phenylpyruvate; pH 8; Km(L-Phenylalanine) 0.0018 M, concentration(2-Oxoglutarate) 0.05 M
Bacillus brevis: aromatic-amino-acid transaminase (EC 2.6.1.57). Source: Purification and properties of the aromatic amino acid aminotransferase from gramicidin S-producing Bacillus brevis (PMID 2440856).
  - 2-Oxoglutarate + L-Phenylalanine => L-Glutamate + Phenylpyruvate; pH 8; Vmax 0.00105 katal g^-1, concentration(2-Oxoglutarate) 0.05 M, Km(L-Phenylalanine) 0.00017 M
  - 2-Oxoglutarate + L-Phenylalanine => Phenylpyruvate + L-Glutamate; pH 8; Vmax 0.001017 katal g^-1, concentration(L-Phenylalanine) 0.05 M, Km(2-Oxoglutarate) 0.00015 M
Escherichia coli: tyrosine transaminase (EC 2.6.1.5). Source: A continuous coupled spectrophotometric assay for tyrosine aminotransferase activity with aromatic and other nonpolar amino acids (PMID 9356140).
  - 2-Oxoglutarate + L-Phenylalanine => Phenylpyruvate + L-Glutamate; cofactor Pyridoxal phosphate; rate law Ping Pong Bi Bi; recombinant; pH 8.25, 25 °C; Km(2-Oxoglutarate) 0.005 ± 0.001 M, kcat 180 ± 34 s^-1, concentration(2-Oxoglutarate) 0.001 to 0.02 M, Km(L-Phenylalanine) 0.00056 ± 3e-05 M, concentration(Pyridoxal phosphate) 2e-05 M, concentration(unknown compound) 4.4e-09 to 8.5e-07 M, concentration(L-Phenylalanine) 0.0001 to 0.004 M
Methanococcus aeolicus: branched-chain-amino-acid transaminase (EC 2.6.1.42), ilvE (A6UWA0). Source: Characterization of amino acid aminotransferases of Methanococcus aeolicus (PMID 1729242).
  - 2-Oxoglutarate + L-Phenylalanine => L-Glutamate + Phenylpyruvate; pH 7.5, 37 °C; Vmax 1.333e-06 katal g^-1, concentration(2-Oxoglutarate) 0.0005 to 0.005 M, Km(L-Phenylalanine) 0.0001 M, concentration(L-Phenylalanine) 0.0002 to 0.005 M
  - 2-Oxoglutarate + L-Phenylalanine => L-Glutamate + Phenylpyruvate; pH 7.5, 37 °C; concentration(L-Phenylalanine) 0.002 to 0.01 M, Km(2-Oxoglutarate) 0.0001 M, Vmax 1.333e-06 katal g^-1, concentration(2-Oxoglutarate) 0.0001 to 0.001 M
Methanococcus aeolicus: aromatic-amino-acid transaminase (EC 2.6.1.57). Source: Characterization of amino acid aminotransferases of Methanococcus aeolicus (PMID 1729242).
  - 2-Oxoglutarate + L-Phenylalanine => Phenylpyruvate + L-Glutamate; pH 7.5, 37 °C; Vmax 1.833e-05 katal g^-1, Km(L-Phenylalanine) 0.0004 M, concentration(L-Phenylalanine) 0.0002 to 0.002 M, concentration(2-Oxoglutarate) 0.005 M
  - 2-Oxoglutarate + L-Phenylalanine => Phenylpyruvate + L-Glutamate; pH 7.5, 37 °C; concentration(L-Phenylalanine) 0.0002 to 0.001 M, Vmax 1.667e-05 katal g^-1, concentration(2-Oxoglutarate) 0.002 M, Km(L-Phenylalanine) 0.0006 M
  - 2-Oxoglutarate + L-Phenylalanine => Phenylpyruvate + L-Glutamate; pH 7.5, 37 °C; Vmax 6.667e-07 katal g^-1, concentration(L-Phenylalanine) 0.0002 to 0.002 M, concentration(2-Oxoglutarate) 0.005 M, Km(L-Phenylalanine) 0.0012 M
  - L-Phenylalanine + 2-Oxoglutarate => Phenylpyruvate + L-Glutamate; pH 7.5, 37 °C; Km(L-Phenylalanine) 0.0006 M, concentration(2-Oxoglutarate) 0.002 M, Vmax 5e-07 katal g^-1, concentration(L-Phenylalanine) 0.0002 to 0.001 M
Rattus norvegicus: tyrosine transaminase (EC 2.6.1.5), Tat (P04694). Source: Isolation and characterization of active N-terminal truncated apo- and holoenzyme of mammalian liver tyrosine aminotransferase (PMID 1682164).
  - L-Phenylalanine + 2-Oxoglutarate => Phenylpyruvate + L-Glutamate; tissue liver; cofactor Pyridoxal phosphate; recombinant; pH 7.3, 37 °C; kcat 300 ± 50 s^-1, Km(L-Phenylalanine) 0.48 ± 0.05 M
Saccharomyces cerevisiae: aromatic-amino-acid transaminase (EC 2.6.1.57), ARO8 (P53090). Source: Tryptophan degradation in Saccharomyces cerevisiae: characterization of two aromatic aminotransferases (PMID 6763508).
  - 2-Oxoglutarate + L-Phenylalanine => Phenylpyruvate + L-Glutamate; cofactor Pyridoxal phosphate
Thermococcus litoralis: aromatic-amino-acid transaminase (EC 2.6.1.57), OCC_04737 (Q9UWK8). Source: Characterization of aromatic aminotransferases from the hyperthermophilic archaeon Thermococcus litoralis (PMID 8125113).
  - L-Phenylalanine + 2-Oxoglutarate => Phenylpyruvate + L-Glutamate; pH 7.6, 78 °C; concentration(2-Oxoglutarate) 0 to 0.0047 M, kcat/Km(L-Phenylalanine) 3.625e+05 M^-1 s^-1, concentration(L-Phenylalanine) 0 to 0.049 M, Km(2-Oxoglutarate) 0.00044 M, Km(L-Phenylalanine) 0.00055 M
Thermococcus litoralis: aromatic-amino-acid transaminase (EC 2.6.1.57), OCC_04335 (Q9UWK9). Source: Characterization of aromatic aminotransferases from the hyperthermophilic archaeon Thermococcus litoralis (PMID 8125113).
  - 2-Oxoglutarate + L-Phenylalanine => L-Glutamate + Phenylpyruvate; pH 7.6, 78 °C; concentration(2-Oxoglutarate) 0 to 0.0047 M, kcat/Km(2-Oxoglutarate) 4.088e+05 M^-1 s^-1, concentration(L-Phenylalanine) 0 to 0.049 M, Km(2-Oxoglutarate) 0.00049 M, Km(L-Phenylalanine) 0.00155 M
Thermotoga maritima: histidinol-phosphate transaminase (EC 2.6.1.9), hisC (Q9X0D0). Source: Structural studies of the catalytic reaction pathway of a hyperthermophilic histidinol-phosphate aminotransferase (PMID 15007066).
  - L-Phenylalanine + 2-Oxoglutarate => L-Glutamate + Phenylpyruvate; recombinant; pH 8, 20 °C; concentration(L-Phenylalanine) 0 to 0.06 M, Km(L-Phenylalanine) 0.038 M, kcat 0.008667 s^-1, concentration(unknown compound) 4e-05 M
Trypanosoma cruzi: tyrosine transaminase (EC 2.6.1.5), P33447. Source: Purification and partial structural and kinetic characterization of tyrosine aminotransferase from epimastigotes of Trypanosoma cruzi (PMID 8100416).
  - L-Phenylalanine + 2-Oxoglutarate => L-Glutamate + Phenylpyruvate; tissue epimastigote; pH 7, 37 °C; Km(L-Phenylalanine) 0.0201 ± 0.0058 M, concentration(Pyruvate) 0.006 M, Vmax 0.002628 ± 0.00069 katal g^-1
Zymomonas mobilis: histidinol-phosphate transaminase (EC 2.6.1.9).
  - 2-Oxoglutarate + L-Phenylalanine => Phenylpyruvate + L-Glutamate; rate law Ping Pong Bi Bi; recombinant; pH 7, 37 °C; Km(2-Oxoglutarate) 0.00385 M, concentration(L-Phenylalanine) 0.005 to 0.02 M, Vmax/Km(L-Phenylalanine) 0.01833 l g^-1 s^-1, concentration(2-Oxoglutarate) 0.00025 to 0.005 M, Vmax/Km(2-Oxoglutarate) 0.2017 l g^-1 s^-1, Km(L-Phenylalanine) 0.04348 M